MNXR182858: D-glucose:quinone 1-oxidoreductase

Reaction: D-glucose + C15602 = D-glucono-1,5-lactone + a quinol
Not balanced or not checked.
Compounds:
- D-glucose (MNXM1364061; chebi:4167), C6H12O6, charge 0, SMILES OC[C@H]1OC(O)[C@H](O)[C@@H](O)[C@@H]1O
- C15602 (MNXM496895; seedM:cpd19168)
- D-glucono-1,5-lactone (MNXM1369177; chebi:16217), C6H10O6, charge 0, SMILES O=C1O[C@H](CO)[C@@H](O)[C@H](O)[C@H]1O
- a quinol (MNXM4100; metacycM:Reduced-Quinones), C6H2O2*4, charge 0, SMILES [*]C1=C([*])C(O)=C([*])C([*])=C1O
EC numbers: 1.1.5.9 (glucose 1-dehydrogenase (FAD, quinone))

The same reaction in each source database:
- ModelSEED rxn39262 (D-glucose:quinone 1-oxidoreductase): D-Glucose + C15602 = Gluconolactone + p-Hydroquinone
